ST6GALNAC2 (Homo sapiens): relations recorded in HumanCyc
These relations were computed from reaction records, so a cited paper may support only one of the underlying steps.

ST6GALNAC2 catalyses a step that follows the step catalysed by CMAS.
ST6GALNAC2 catalyses a step that precedes the step catalysed by CMPK1 [PMID 11912132]; CMPK2; ST6GALNAC4 [PMID 11062056]; ST8SIA2.
ST6GALNAC2 controls consumption of CMP-N-acetyl-beta-neuraminate(2-) [PMID 10536037, 10742600, 11062056, 12668675, 16474139, 17123352].
ST6GALNAC2 controls production of alpha-N-acetylneuraminyl-2,3-beta-D-galactosyl-1,3-N-acetyl-D-galactosaminyl group; cytidine 5'-monophosphate(2-) [PMID 10536037, 10742600, 11062056, 12668675, 17123352].